Relations of Homo sapiens SLC5A10 in Comparative Toxicogenomics Database, through Pathway Commons
This database curates links between chemicals and genes. Its gene-to-gene pairs are inferred by rule, often only because both genes are linked to the same chemical, so the cited papers may not show a direct effect.

SLC5A10 is affected by 4,4'-sulfonyldiphenol [PMID 31601247]; CGP 52608 [PMID 28238834]; N(alpha)-methyl-L-tryptophan [PMID 31054353]; Resveratrol [PMID 23557933]; Zinc deficiency [PMID 18593933]; aflatoxin B1 [PMID 27153756]; all-trans-retinoic acid [PMID 33167477]; benzo[a]pyrene [PMID 30157460]; benzo[e]pyrene [PMID 30157460]; fulvestrant [PMID 31601247]; methapyrilene [PMID 30157460]; propanal [PMID 26079696]; silicon dioxide [PMID 25895662]; sodium arsenite [PMID 34032870]; valproic acid [PMID 29154799].
SLC5A10 is in a complex with RORA.